SynGO synapse annotation of Pik3c3
GO-CAM causal activity model. Organism: Mus musculus.
Rationale: The lipid kinase PIK3C3 (VPS34) utilizes phosphatidylinositol as a substrate, producing the single lipid product phosphatidylinositol-3-phosphate (PI3P) (Wurmser et al., 1999, PMID:10092582). Figure 1b: Confocal images showed partial co-localization of a PI3P (mVenus-2xFYVE fusion protein containing a Venus tagged tandem FYVE domains that binds PI3P with high specificity) with PSD95 in DIV13 cultured hippocampal neurons. "To visualize the cellular distribution of its product PI3P in pyramidal neuron, we co-transfected hippocampal neurons with a construct containing a Venus (green) tagged tandem FYVE domains that binds PI3P with high specificity (Petiot et al., 2003) and mCherry (red) at 13 days in vitro (DIV). As shown in Figure 1A, Venus-2xFYVE signals were abundantly detected in the soma and dendrites (the picture was highly over-exposed intentionally to reveal the PI3P distribution in high order branches) with punctae-like fluorescence signals observed in higher order branches (Figure 1A). In the axon, very faint dotted-like fluorescence signals were detected (insert in Figure 1A). Immunostaining using antibody against postsynaptic marker PSD95 revealed that PI3P is enriched at the postsynaptic sites (Figure 1B). Venus-2xFYVE is not detectable in distal axon termini when moderately expressed, whereas high-level expression of venus-2xFYVE was toxic to the cultured neurons. Thus, we could not examine whether PI3P is present at the pre-synaptic sites.". Experimental description: M&M: "Dissociated hippocampal cultures were prepared from 1-d-old mice as described previously" "The generation of plasmid constructs expressing mVenus-2xFYVE or mCherry has been described (Zhou et al., 2010)" PMID:20439739
Gene products: Pik3c3

Annotated activities:
1. activity of Pik3c3 [cell-based assay, confocal microscopy, over expression analysis: PMID 20955765]
   occurs in: postsynapse (part of hippocampal formation) [PMID 20955765]